Caption: (A) Based on our original understanding of immune checkpoint signaling pathways (), CTLA-4-Ig therapy functions by decreasing CD28-mediated T cell costimulation. The fusion protein mimics the native CTLA-4 protein and binds to B7–1 and B7–2 (not shown) on APCs, thus preventing a CD28:B7–1 or B7–2 interaction. (B) Our new understanding of the PD-L1:B7–1 cis-interaction shows additional immune checkpoint signaling pathways which underlie CTLA-4-Ig therapy. As CTLA-4-Ig sequesters most free B7–1 and B7–2 (not shown), the B7–1 receptors CD28 and CTLA-4 do not transduce activating or inhibitory signals, respectively. PD-L1 is unaffected and may continue to bind PD-1, inhibiting signals one and two of T cell activation. PD-L2 (not shown) may also continue to inhibit T cell activation. Although likely sparse, PD-L1:B7–1 cis-heterodimers may continue to modulate CTLA-4, CD28, and PD-1 signaling. The PD-L1:B7–1:CTLA-4 interaction reduces B7–1 trans-endocytosis and potentially other CTLA-4 functional outcomes as well. Most studies indicate that it mediates continued CD28 costimulation, although one study demonstrated that it reduced T cell activation. As the PD-L1:B7–1 cis-heterodimer cannot bind PD-1, it does not further inhibit T cell activation through this pathway. Taken together, this therapy is highly immunosuppressive, but the preformed PD-L1:B7–1 cis-heterodimer may continue to interact with CD28 and provide enough activation over the long-term to mediate low levels of T cell responses.
Paper: PD-L1 and B7–1 cis-interaction: New mechanisms in immune checkpoints and immunotherapies. Christopher D. Nishimura, et al. Trends Mol Med. ;27(3):207-219. PMC7914151, F4
Pathway figure: PD-L1:B7–1 cis-interaction offers new mechanistic insight into CTLA-4-Ig therapy
